A mathematical model

Component f
  values: a = 1
  f = a * p * r^4
Component r
  values: r = 0.5, beta = 1, alpha = 1
  d(r)/dtime = beta * (p * r - (alpha * (r - r0)^2 * ur0 + m))
Component y
  y = (r - r1) * ur1
Component z
  z = (y - x1) / t1
Component x1
  values: x1 = 0
  d(x1)/dtime = (y - x1) / t1
Component q
  values: d = 5, k = 10.5
  q = k * (1 - exp(-d * z)) * uz
Component x2
  values: x2 = 0
  d(x2)/dtime = (q - x2) / t2
Component x3
  values: x3 = 0
  d(x3)/dtime = (x2 - x3) / t2
Component m
  m = x3 * phi
Component phi
  phi = {0 if r < 0.25; 0 if r > 2; otherwise 1 - 1.30612 * (r - 1.125) * (r - 1.125)}
Component ur0
  ur0 = {1 if r > r0; otherwise 0}
Component ur1
  ur1 = {1 if r > r1; otherwise 0}
Component uz
  uz = {1 if z > 0; otherwise 0}
Component h
  values: h = 0
  d(h)/dtime = (f - h) / t4
Component model_parameters
  values: r0 = 0.5, r1 = 1.2, t1 = 0.1, t2 = 0.5, t4 = 20, p = 1.05

This is A feedback oscillator model for circulatory autoregulation (CellML model, repository ModelEngineering/ExplorerSB).



This CellML version of the model has been checked in COR and OpenCell and the model runs to recreate the published results. We are grateful to the model author for their assistance in getting this CellML version of their model running. A PCEnv session is also available for this model and reproduces part of Figure 5 from the publication.
ValidateCellML confirms this model as valid CellML with full unit consistency.
Circulatory autoregulation can be defined as the ability of an isolated organ to maintain a constant, or almost constant, blood flow rate over a range of perfusion pressures. In the study described here Annraoi De Paor and Patrick Timmons have developed a mathematical model which is based on physiological data. Simulation results demonstrate that autoregulation can be achieved by pressure-induced oscillations in the arteriolar radius.
The complete original paper reference is cited below:
A feedback oscillator model for circulatory autoregulation, Annraoi M. De Paor and Patrick Timmons, 1986, International Journal of Control , 43, 679-688.